Deubiquitinase USP33 in colorectal cancer tumorigenesis and its potential as a therapeutic target predictor
The role of deubiquitinase USP33 in colorectal cancer tumorigenesis and its potential as a therapeutic target predictor. Yu Dai, et al. Discov Oncol. 2026 Dec;17(NA). PMC12988078, F3

The potential mechanism by which USP33 regulates CRC through the Wnt/β-catenin signaling pathway

Candidate Homo sapiens genes, from OCR of the figure and alias matching: LRP6, LRP5, CTNNB1, USP33, GSK3B, APC
